MNXR200369: reaction in the MetaNetX namespace

Reaction: L-lysyl-5'-AMP (MNXM1129581) + a tRNALys (MNXM90881) = an L-lysyl-[tRNALys] (MNXM164671) + AMP (MNXM728294)
Not balanced or not checked.

The same reaction in each source database:
- MetaCyc RXN-23898: (L-lysyl)adenylate + a tRNALys => an L-lysyl-[tRNALys] + AMP + H+
